A molecular map in Homo sapiens.

Steps:
- CARTPT [gamma-cells] => CARTPT (transport; catalysed by fatty acids)
- CARTPT activates ins release
- CARTPT activates gcg inhibition
- secretory granule (INS:IAPP:serotonin) {family} [beta-cell] => secretory granule (INS:IAPP:serotonin) {family} (transport; inhibited by ins inhibition; catalysed by ins release; tags:probabilistic; PMID 21644836, 26964835, 34728253, 22308501, 24190915, 30261212, 30919775)
- vesicle (GCG:glutamate:acetylcholine) {family} [alpha-cell] => vesicle (GCG:glutamate:acetylcholine) {family} (transport; catalysed by gcg release; inhibited by gcg inhibition; tags:probabilistic; PMID 21644836, 26964835, 19817798, 28009296, 34896575, 26163755, 30919775, 33494193)
- ADM [gamma-cells] => ADM (transport; PMID 24190915)
- ADM activates ins inhibition
- PPY [gamma-cells] => PPY (transport; catalysed by ppy release; inhibited by ppy inhibition; tags:probabilistic; PMID 21644836, 17207558)
- GHRL [epsilon-cells] => GHRL (transport; inhibited by food intake, glucose, PPY; PMID 14610295, 17207558)
- GHRL activates GHSR [beta-cell] (PMID 34728253)
- GHRL activates GHSR [delta-cells] (PMID 34728253)
- GHSR [delta-cells] activates ca2+ [delta-cells] (PMID 34728253)
- ca2+ [delta-cells] activates sst release
- SST [delta-cells] => SST (transport; inhibited by sst inhibition; catalysed by sst release; tags:probabilistic; PMID 21644836, 34354571, 34728253, 36147573, 33494193, 28009296, 26076035)
- SST activates somatostatin receptors (SSTR1:SSTR5:SSTR2:SSTR3) {family} [beta-cell] (PMID 19817798)
- SST activates SSTR2 [alpha-cell] (PMID 19817798)
- SST inhibits GIP (PMID 21525756)
- SST inhibits VIP (PMID 21525756)
- SST activates ppy inhibition
- somatostatin receptors (SSTR1:SSTR5:SSTR2:SSTR3) {family} [beta-cell] activates ins inhibition
- SSTR2 [alpha-cell] activates gcg inhibition
- GIP activates GIPR [beta-cell]
- GIPR [beta-cell] activates camp [beta-cell]
- camp [beta-cell] activates PRKAC [beta-cell]
- camp [beta-cell] activates RAPGEF4 [beta-cell]
- PRKAC [beta-cell] activates CREB [beta-cell]
- PRKAC [beta-cell] activates PDX1 [beta-cell]
- INS gene [beta-cell nucleus] => INS mRNA [beta-cell nucleus] (transcription; catalysed by CREB [beta-cell], PDX1 [beta-cell]; inhibited by LEPR [beta-cell]; PMID 23579596)
- INS mRNA [beta-cell nucleus] => INS (translation)
- RAPGEF4 [beta-cell] activates RAB3A [beta-cell]
- RAB3A [beta-cell] activates ins release
- VIP activates VIPR [beta-cell]
- VIP activates gcg release
- VIPR [beta-cell] activates camp [beta-cell]
- CCK activates cholinergic receptor muscarinic (CHRM3:CHRM5) {family} [beta-cell]
- CCK activates sst release
- CCK activates ppy release
- cholinergic receptor muscarinic (CHRM3:CHRM5) {family} [beta-cell] activates PLCB [beta-cell]
- PLCB [beta-cell] activates CAMK [beta-cell]
- CAMK [beta-cell] activates ins release
- glucose => glucose [beta-cell] (transport; catalysed by SLC2A2 {active} [beta-cell]; PMID 26964835)
- glucose [beta-cell] activates ins release
- cephalic stimulus activates sst inhibition
- acetylcholine activates CHRM1 [delta-cells] (PMID 33494193)
- CHRM1 [delta-cells] activates sst release
- glutamate activates GRIA4 [delta-cells] (PMID 33494193)
- GRIA4 [delta-cells] activates sst release
- exercise activates ins inhibition
- exercise activates gcg release
- INS activates INSR [beta-cell] (PMID 34944530)
- INS inhibits gluconeogenesis regulation [cell] (PMID 26964834)
- INS inhibits glycogenolysis regulation [cell] (PMID 26964834)
- INS activates glycogen synthesis regulation [cell] (PMID 26964834)
- INS activates lipogenesis regulation [cell] (PMID 26964835)
- INSR [beta-cell] activates SLC2A4 {active} [beta-cell]
- glucose => glucose [beta-cell] (transport; catalysed by SLC2A4 {active} [beta-cell]; PMID 34944530)
- pyruvate [cell] + atp [cell] => glucose [cell] (catalysed by gluconeogenesis regulation [cell]; PMID 31545302)
- glucose [cell] => glycogen [cell] (catalysed by glycogen synthesis regulation [cell]; PMID 21641554)
- glucose [cell] inhibits gluconeogenesis regulation [cell] (PMID 28868790)
- SLC2A2_export [cell] and glucose [cell] inhibits SLC2A2_import [cell]
- glucose [cell] => glucose (transport; catalysed by SLC2A2_export [cell]; PMID 30016852)
- glucose [cell] => pyruvate [cell] + atp [cell] (catalysed by glycolysis regulation [cell]; PMID 30016852)
- glycogen [cell] => glucose [cell] (catalysed by glycogenolysis regulation [cell]; PMID 31545302)
- glucose => glucose [cell] (transport; catalysed by SLC2A2_import [cell]; PMID 30016852)
- UCN3 [beta-cell] => UCN3 (transport; catalysed by glucose; PMID 33494193, 12810578)
- UCN3 [alpha-cell] => UCN3 (transport; catalysed by glucose; PMID 33494193)
- glucose inhibits SLC2A2_export [cell] (PMID 20009031)
- glucose inhibits hypoglycaemia
- glucose activates ppy inhibition
- glucose activates gcg inhibition
- UCN3 activates CRHR2 [delta-cells] (PMID 33494193)
- CRHR2 [delta-cells] activates ca2+ [delta-cells] (PMID 26076035)
- hypoglycaemia activates gcg release
- atp [cell] activates glycogen synthesis regulation [cell] (PMID 24692138)
- atp [cell] inhibits glycolysis regulation [cell] (PMID 26964834)
- pyruvate [cell] inhibits glycolysis regulation [cell]
- glycogenolysis regulation [cell] inhibits glycogen [cell] (PMID 32119304)
- amino acids activates sst release
- amino acids activates ins release
- amino acids activates gcg release
- SCT activates ins release
- ADIPOQ activates ins release (PMID 18369586)
- LEP activates LEPR [beta-cell] (PMID 23579596)
- GCG activates GCGR [delta-cells] (PMID 33494193)
- GCG activates gcg release
- GCGR [delta-cells] activates sst release
- leptin resistance [beta-cell] activates LEPR [beta-cell]
- leptin resistance [beta-cell] inhibits LEPR [beta-cell] (tags:probabilistic)
- vagal stimulation activates cholinergic receptor muscarinic (CHRM3:CHRM5) {family} [beta-cell] (PMID 33494193)
- vagal stimulation activates ppy release
- vagal stimulation activates gcg release
- IAPP activates gcg inhibition
- fatty acids activates FFAR1 [beta-cell] (PMID 26964835)
- CARTPT [beta-cell] => CARTPT (transport; catalysed by fatty acids; PMID 34896575)
- CARTPT [alpha-cell] => CARTPT (transport; catalysed by fatty acids)
- fatty acids activates sst inhibition
- fatty acids activates ppy release
- FFAR1 [beta-cell] activates PLCB [beta-cell]
- dha activates FFAR1 [beta-cell] (PMID 28154332)
- GLP1 activates GLP1R [beta-cell]
- GLP1 inhibits gluconeogenesis regulation [cell] (PMID 26964835)
- GLP1 inhibits glycogenolysis regulation [cell] (PMID 26964835)
- GLP1 activates GLP1R [delta-cells] (PMID 33494193)
- GLP1R [beta-cell] activates camp [beta-cell]
- GLP1R [delta-cells] activates sst release
- GCG inhibits glycolysis regulation [cell] (PMID 33792899)
- GCG inhibits glycogen synthesis regulation [cell] (PMID 33792899)
- GCG activates glycogenolysis regulation [cell] (PMID 33792899)

Genes: GCG, INS, SSTR1, SSTR5, CHRM3, CHRM5, SSTR2, SSTR3, IAPP, SCT, GIP, CCK, SST, PPY, SLC2A2, GLP1R, GIPR, FFAR1, VIP, GHRL, GCGR, GRIA4, UCN3, CRHR2, ADM, GHSR, CREB1, PDX1, RAPGEF4, RAB3A, SLC2A4, INSR, CARTPT, CHRM1, VIPR1, CAMK2G, LEPR, LEP, ADIPOQ

Small molecules and drugs: glutamate, acetylcholine, serotonin, ca2+, camp, glucose, pyruvate, glycogen, atp, dha, amino acids, fatty acids

Outcomes and processes: sst release, vagal stimulation, ins inhibition, exercise, sst inhibition, ppy release, cephalic stimulus, ppy inhibition, food intake, ins release, gcg inhibition, gcg release, hypoglycaemia, glycogenolysis regulation, gluconeogenesis regulation, lipogenesis regulation, glycogen synthesis regulation, glycolysis regulation, leptin resistance

Map: Endocrine Pancreas
Rostock disease maps (immune cells, liver, lysosome).